# S100A9
Organism: Homo sapiens
Identifier: P06702
Protein name: Protein S100-A9

Regulation collected from pathway and interaction resources:
MAPK14 (Mitogen-activated protein kinase 14) acts on S100A9 [HPRD, PhosphoSite, iPTMnet, phosphoELM; PMID 15905572, 17429438, 22230807, 2478889]
Signalling regulators without a cited paper, each acts on S100A9: ATM [SPIKE]
Signalling regulators without a cited paper, each activates S100A9: CD69, MAPK1, ZMYND10 [Wang]
STAT3 (Signal transducer and activator of transcription 3) induces transcription of S100A9 [ARACNe-GTEx, ENCODE-proximal, ExTRI, IntAct, NTNU.Curated, Pavlidis2021, SIGNOR, DoRothEA confidence D; PMID 18809714, 22962574, 24747959]
CEBPA (CCAAT/enhancer-binding protein alpha) induces transcription of S100A9 [DoRothEA-A, ExTRI, HTRI, HTRIdb, NTNU.Curated, PAZAR, SIGNOR, TRRUST, DoRothEA confidence A; PMID 9706399, 9717674]
CEBPB (CCAAT/enhancer-binding protein beta) induces transcription of S100A9 [ARACNe-GTEx, DoRothEA-A, HTRI, HTRIdb, KEGG, SIGNOR, TRRUST, DoRothEA confidence A; PMID 9706399]
GLI1 (Transcription activator GLI1) induces transcription of S100A9 [TRRUST, DoRothEA confidence D; PMID 16880536]
HIF1A (Hypoxia-inducible factor 1-alpha) induces transcription of S100A9 [ExTRI, Pavlidis2021; PMID 22505354]
hsa-miR-196a-5p targets the mRNA of S100A9 [miR2Disease, miRTarBase, miRecords; PMID 19342367]
Phosphorylation at Thr113 by MAPK14 [HPRD, PhosphoSite, phosphoELM]
Binding partners, no direction known: CDC42 [SPIKE; PMID 20936779]; CFTR [HINT, SPIKE; PMID 17110338, 26618866, 29924966, 17145710]; EGFR [HPRD, InnateDB, SPIKE; PMID 16799092, 17145710]; FOS [KEGG]; NFKB1 [KEGG]; S100A8 [HINT, HPRD, InnateDB, IntAct, Lit-BM-17, MPPI, SPIKE; PMID 10571075, 12553726, 15331440, 17553524, 23431180, 25417112, 25597447, 28573847, 29890074, 37198182, 9867828, 10976885, 20936779]; S100A9 [BioGRID, HINT, HPRD, InnateDB, Lit-BM-17; PMID 11851337, 17553524, 23431180, 25597447, 27524699, 28573847, 29890074, 36194634, 10976885, 23483999]

Intercellular roles and location: extracellular, intracellular, ligand, plasma membrane, secreted